Organism: Homo sapiens

Regulation collected from pathway and interaction resources:
- PJA2 (E3 ubiquitin-protein ligase Praja-2) inhibits [this gene product] [SIGNOR; PMID 21423175]
- Signalling regulators without a cited paper, each activates [this gene product]: CD2, CD247, FN1, ITGA4, ITGB1, RAPGEF5 [Wang]
- Binding partners, no direction known: AKAP1 [HPRD, Lit-BM-17; PMID 12634056]; AKAP7 [HINT, HuRI; PMID 33961781]; AKAP7 [HINT, HuRI; PMID 33961781]; CAMSAP1 [HuRI, IntAct; PMID 32296183]; PRKAR1A [HINT, HPRD, HuRI, IntAct, Lit-BM-17, Wang; PMID 12634056, 33961781, 8407966, 32296183, 26186194]; [this gene product] [HINT, Lit-BM-17, NetPath; PMID 12634056, 14966294]; SMAD3 [Cui2007, HPRD, NetPath, SPIKE, Wang; PMID 14966294]; SMAD4 [CancerCellMap, Cui2007, HPRD, NetPath, SPIKE, Wang; PMID 14966294]; WNK1 [HINT, SPIKE; PMID 33961781, 20936779]

Intercellular roles and location: intracellular, plasma membrane, receptor
NetPath pathways: Transforming growth factor beta (TGF-beta) receptor

Target: PRKAR1B
Identifier: P31321
Protein name: cAMP-dependent protein kinase type I-beta regulatory subunit